bacteriochlorophyll b biosynthesis (MetaCyc pathway; reactions matched in BKMS-react)

1. bacteriochlorophyllide g + 2 oxidized ferredoxin [iron-sulfur] cluster + ADP + phosphate = 3,8-divinyl chlorophyllide a + 2 reduced ferredoxin [iron-sulfur] cluster + ATP + H2O + 2 H+
   enzyme: 3,8-divinyl chlorophyllide a reductase (EC 1.3.7.14)
   note: natural substrates, generic, protein
   ids: MetaCyc RXN-17477; BRENDA BR51652
2. Bacteriochlorophyllide b + Geranylgeranyl diphosphate <=> Geranylgeranyl bacteriochlorophyllide b + Diphosphate
   enzyme: bacteriochlorophyll a synthase (EC 2.5.1.133)
   note: natural substrates
   ids: MetaCyc RXN-17480
3. 3-deacetyl-3-(1-hydroxyethyl)-bacteriochlorophyllide g = bacteriochlorophyllide g + H2O
   enzyme: chlorophyllide a 31-hydratase (EC 4.2.1.165)
   note: natural substrates
   ids: MetaCyc RXN-17478
4. 3-deacetyl-3-(1-hydroxyethyl)-bacteriochlorophyllide g + NAD+ = bacteriochlorophyllide b + NADH + H+
   enzyme: bacteriochlorophyllide a dehydrogenase (EC 1.1.1.396)
   note: natural substrates
   ids: MetaCyc RXN-17479
5. bacteriochlorophyll b + NADP+ = tetrahydrogeranylgeranyl bacteriochlorophyllide b + NADPH + H+
   enzyme: no enzyme assigned
   note: natural substrates
   ids: MetaCyc RXN-17482
6. tetrahydrogeranylgeranyl bacteriochlorophyllide b + NADP+ = dihydrogeranylgeranyl bacteriochlorophyllide b + NADPH + H+
   enzyme: no enzyme assigned
   note: natural substrates
   ids: MetaCyc RXN-17484
7. dihydrogeranylgeranyl bacteriochlorophyllide b + NADP+ = geranylgeranyl bacteriochlorophyllide b + NADPH + H+
   enzyme: no enzyme assigned
   note: natural substrates
   ids: MetaCyc RXN-17481
Gene names in square brackets are Swiss-Prot proteins with that EC number.